pyrrolomycin C (cpd48367) in ModelSEED biochemistry

formula C11H4Cl4NO2, charge -1, mass 324.978; SMILES O=C(c1cc(Cl)c(Cl)[nH]1)c1cc(Cl)cc(Cl)c1[O-]; InChIKey WEZZHODHNYWVJY-UHFFFAOYSA-M

MetaCyc CPD-24067

Formed in:
- 2 O2 + H+ + 2 Cl- + 2 FADH2 + 2-(4,5-dichloro-1H-pyrrole-2-carbonyl)phenol => 4 H2O + 2 FAD + pyrrolomycin C (rxn58848)
Consumed in:
- O2 + H+ + Cl- + FADH2 + pyrrolomycin C => 2 H2O + FAD + pyrrolomycin D (rxn58468)
- Nitrite + pyrrolomycin C <=> pyrrolomycin G (rxn59431)